Organism: Saccharomyces cerevisiae S288C
Source: Saccharomyces Genome Database

Repressed targets (1):
- SSN2 (YDR443C), Ssn2p: Western blot, cellular response to hydrogen peroxide

Regulator: SAK1
Regulator gene: YER129W, serine/threonine protein kinase SAK1
